Heterotrimeric GTP-binding protein coupled receptor signaling pathway (through G alpha i, adenylate cyclase and cAMP) ( GPCR signaling (G alpha i) ) (part 6 of 13)
Source: INOH, through Pathway Commons. Organism: Homo sapiens.
These relations were computed from reaction records, so a cited paper may support only one of the underlying steps. Where INOH names a whole class, such as kinases, every member is listed, tested or not.

Network:
Found in complexes with one another: DRD5, PRLH [PMID 14734786].
Found in complexes with one another: DRD5, PYY [PMID 14734786].
Found in complexes with one another: DRD5, SCT [PMID 14734786].
Found in complexes with one another: DRD5, SHH [PMID 14734786].
Found in complexes with one another: DRD5, SST [PMID 14734786].
Found in complexes with one another: DRD5, TAC1 [PMID 14734786].
Found in complexes with one another: DRD5, TAC3 [PMID 14734786].
Found in complexes with one another: DRD5, TGFA [PMID 14734786].
Found in complexes with one another: DRD5, TGFB1 [PMID 14734786].
Found in complexes with one another: DRD5, TGFB2 [PMID 14734786].
Found in complexes with one another: DRD5, TGFB3 [PMID 14734786].
Found in complexes with one another: DRD5, THPO [PMID 14734786].
Found in complexes with one another: DRD5, TNF [PMID 14734786].
Found in complexes with one another: DRD5, TNFSF10 [PMID 14734786].
Found in complexes with one another: DRD5, TRH [PMID 14734786].
Found in complexes with one another: DRD5, TSHB [PMID 14734786].
Found in complexes with one another: DRD5, TXLNA [PMID 14734786].
Found in complexes with one another: DRD5, VEGFA [PMID 14734786].
Found in complexes with one another: DRD5, VEGFB [PMID 14734786].
Found in complexes with one another: DRD5, VEGFC [PMID 14734786].
Found in complexes with one another: DRD5, VEGFD [PMID 14734786].
Found in complexes with one another: DRD5, VIP [PMID 14734786].
Found in complexes with one another: DRD5, WNT1 [PMID 14734786].
Found in complexes with one another: DRD5, WNT10A [PMID 14734786].
Found in complexes with one another: DRD5, WNT10B [PMID 14734786].
Found in complexes with one another: DRD5, WNT11 [PMID 14734786].
Found in complexes with one another: DRD5, WNT16 [PMID 14734786].
Found in complexes with one another: DRD5, WNT2 [PMID 14734786].
Found in complexes with one another: DRD5, WNT2B [PMID 14734786].
Found in complexes with one another: DRD5, WNT3 [PMID 14734786].
Found in complexes with one another: DRD5, WNT3A [PMID 14734786].
Found in complexes with one another: DRD5, WNT4 [PMID 14734786].
Found in complexes with one another: DRD5, WNT5A [PMID 14734786].
Found in complexes with one another: DRD5, WNT5B [PMID 14734786].
Found in complexes with one another: DRD5, WNT6 [PMID 14734786].
Found in complexes with one another: DRD5, WNT7A [PMID 14734786].
Found in complexes with one another: DRD5, WNT7B [PMID 14734786].
Found in complexes with one another: DRD5, WNT8A [PMID 14734786].
Found in complexes with one another: DRD5, WNT8B [PMID 14734786].
Found in complexes with one another: DRD5, WNT9A [PMID 14734786].
Found in complexes with one another: DRD5, WNT9B [PMID 14734786].
Found in complexes with one another: FZD1, GNAI1, GNB3, GNGT2 [PMID 14734786].
Found in complexes with one another: FZD1, GNAI2, GNB5 [PMID 14734786].
Found in complexes with one another: AGT, FZD1 [PMID 14734786].
Found in complexes with one another: AREG, FZD1 [PMID 14734786].
Found in complexes with one another: AVP, FZD1 [PMID 14734786].
Found in complexes with one another: BDNF, FZD1 [PMID 14734786].
Found in complexes with one another: BMP10, FZD1 [PMID 14734786].
Found in complexes with one another: BMP15, FZD1 [PMID 14734786].
Found in complexes with one another: BMP2, FZD1 [PMID 14734786].
Found in complexes with one another: BMP3, FZD1 [PMID 14734786].
Found in complexes with one another: BMP4, FZD1 [PMID 14734786].
Found in complexes with one another: BMP5, FZD1 [PMID 14734786].
Found in complexes with one another: BMP6, FZD1 [PMID 14734786].
Found in complexes with one another: BMP7, FZD1 [PMID 14734786].
Found in complexes with one another: BMP8B, FZD1 [PMID 14734786].
Found in complexes with one another: BTC, FZD1 [PMID 14734786].
Found in complexes with one another: CALCA, FZD1 [PMID 14734786].
Found in complexes with one another: CALCB, FZD1 [PMID 14734786].
Found in complexes with one another: CCK, FZD1 [PMID 14734786].
Found in complexes with one another: CD40LG, FZD1 [PMID 14734786].
Found in complexes with one another: CD80, FZD1 [PMID 14734786].
Found in complexes with one another: CD86, FZD1 [PMID 14734786].
Found in complexes with one another: CGA, FZD1 [PMID 14734786].
Found in complexes with one another: CRH, FZD1 [PMID 14734786].
Found in complexes with one another: CSF2, FZD1 [PMID 14734786].
Found in complexes with one another: CSF3, FZD1 [PMID 14734786].
Found in complexes with one another: CXCL8, FZD1 [PMID 14734786].
Found in complexes with one another: DBI, FZD1 [PMID 14734786].
Found in complexes with one another: DHH, FZD1 [PMID 14734786].
Found in complexes with one another: DLL1, FZD1 [PMID 14734786].
Found in complexes with one another: DLL3, FZD1 [PMID 14734786].
Found in complexes with one another: DLL4, FZD1 [PMID 14734786].
Found in complexes with one another: EDN1, FZD1 [PMID 14734786].
Found in complexes with one another: EDN2, FZD1 [PMID 14734786].
Found in complexes with one another: EDN3, FZD1 [PMID 14734786].
Found in complexes with one another: EGF, FZD1 [PMID 14734786].
Found in complexes with one another: EPO, FZD1 [PMID 14734786].
Found in complexes with one another: EREG, FZD1 [PMID 14734786].
Found in complexes with one another: FASLG, FZD1 [PMID 14734786].
Found in complexes with one another: FGF1, FZD1 [PMID 14734786].
Found in complexes with one another: FGF10, FZD1 [PMID 14734786].
Found in complexes with one another: FGF11, FZD1 [PMID 14734786].
Found in complexes with one another: FGF13, FZD1 [PMID 14734786].
Found in complexes with one another: FGF14, FZD1 [PMID 14734786].
Found in complexes with one another: FGF16, FZD1 [PMID 14734786].
Found in complexes with one another: FGF17, FZD1 [PMID 14734786].
Found in complexes with one another: FGF18, FZD1 [PMID 14734786].
Found in complexes with one another: FGF19, FZD1 [PMID 14734786].
Found in complexes with one another: FGF2, FZD1 [PMID 14734786].
Found in complexes with one another: FGF20, FZD1 [PMID 14734786].
Found in complexes with one another: FGF21, FZD1 [PMID 14734786].
Found in complexes with one another: FGF22, FZD1 [PMID 14734786].
Found in complexes with one another: FGF23, FZD1 [PMID 14734786].
Found in complexes with one another: FGF3, FZD1 [PMID 14734786].
Found in complexes with one another: FGF4, FZD1 [PMID 14734786].
Found in complexes with one another: FGF5, FZD1 [PMID 14734786].
Found in complexes with one another: FGF6, FZD1 [PMID 14734786].
Found in complexes with one another: FGF7, FZD1 [PMID 14734786].
Found in complexes with one another: FGF8, FZD1 [PMID 14734786].
Found in complexes with one another: FGF9, FZD1 [PMID 14734786].
Found in complexes with one another: FSHB, FZD1 [PMID 14734786].
Found in complexes with one another: FZD1, GAL [PMID 14734786].
Found in complexes with one another: FZD1, GAST [PMID 14734786].
Found in complexes with one another: FZD1, GCG [PMID 14734786].
Found in complexes with one another: FZD1, GDF10 [PMID 14734786].
Found in complexes with one another: FZD1, GDF11 [PMID 14734786].
Found in complexes with one another: FZD1, GDF2 [PMID 14734786].
Found in complexes with one another: FZD1, GDF3 [PMID 14734786].
Found in complexes with one another: FZD1, GDF5 [PMID 14734786].
Found in complexes with one another: FZD1, GDF6 [PMID 14734786].
Found in complexes with one another: FZD1, GDF7 [PMID 14734786].
Found in complexes with one another: FZD1, GDF9 [PMID 14734786].
Found in complexes with one another: FZD1, GDNF [PMID 14734786].
Found in complexes with one another: FZD1, GH1 [PMID 14734786].
Found in complexes with one another: FZD1, GHRH [PMID 14734786].
Found in complexes with one another: FZD1, GIP [PMID 14734786].
Found in complexes with one another: FZD1, GNRH1 [PMID 14734786].
Found in complexes with one another: FZD1, GRP [PMID 14734786].
Found in complexes with one another: FZD1, HBEGF [PMID 14734786].
Found in complexes with one another: FZD1, HGF [PMID 14734786].
Found in complexes with one another: FZD1, IFNA1 [PMID 14734786].
Found in complexes with one another: FZD1, IFNA10 [PMID 14734786].
Found in complexes with one another: FZD1, IFNA13 [PMID 14734786].
Found in complexes with one another: FZD1, IFNA14 [PMID 14734786].
Found in complexes with one another: FZD1, IFNA16 [PMID 14734786].
Found in complexes with one another: FZD1, IFNA17 [PMID 14734786].
Found in complexes with one another: FZD1, IFNA2 [PMID 14734786].
Found in complexes with one another: FZD1, IFNA21 [PMID 14734786].
Found in complexes with one another: FZD1, IFNA4 [PMID 14734786].
Found in complexes with one another: FZD1, IFNA5 [PMID 14734786].
Found in complexes with one another: FZD1, IFNA6 [PMID 14734786].
Found in complexes with one another: FZD1, IFNA7 [PMID 14734786].
Found in complexes with one another: FZD1, IFNA8 [PMID 14734786].
Found in complexes with one another: FZD1, IFNB1 [PMID 14734786].
Found in complexes with one another: FZD1, IFNG [PMID 14734786].
Found in complexes with one another: FZD1, IFNW1 [PMID 14734786].
Found in complexes with one another: FZD1, IGF1 [PMID 14734786].
Found in complexes with one another: FZD1, IGF2 [PMID 14734786].
Found in complexes with one another: FZD1, IHH [PMID 14734786].
Found in complexes with one another: FZD1, IL10 [PMID 14734786].
Found in complexes with one another: FZD1, IL11 [PMID 14734786].
Found in complexes with one another: FZD1, IL12A [PMID 14734786].
Found in complexes with one another: FZD1, IL12B [PMID 14734786].
Found in complexes with one another: FZD1, IL13 [PMID 14734786].
Found in complexes with one another: FZD1, IL15 [PMID 14734786].
Found in complexes with one another: FZD1, IL16 [PMID 14734786].
Found in complexes with one another: FZD1, IL17A [PMID 14734786].
Found in complexes with one another: FZD1, IL18 [PMID 14734786].
Found in complexes with one another: FZD1, IL1A [PMID 14734786].
Found in complexes with one another: FZD1, IL1B [PMID 14734786].
Found in complexes with one another: FZD1, IL3 [PMID 14734786].
Found in complexes with one another: FZD1, IL4 [PMID 14734786].
Found in complexes with one another: FZD1, IL5 [PMID 14734786].
Found in complexes with one another: FZD1, IL6 [PMID 14734786].
Found in complexes with one another: FZD1, IL7 [PMID 14734786].
Found in complexes with one another: FZD1, IL9 [PMID 14734786].
Found in complexes with one another: FZD1, INHA [PMID 14734786].
Found in complexes with one another: FZD1, INHBA [PMID 14734786].
Found in complexes with one another: FZD1, INHBB [PMID 14734786].
Found in complexes with one another: FZD1, INHBC [PMID 14734786].
Found in complexes with one another: FZD1, INHBE [PMID 14734786].
Found in complexes with one another: FZD1, INS [PMID 14734786].
Found in complexes with one another: FZD1, JAG1 [PMID 14734786].
Found in complexes with one another: FZD1, JAG2 [PMID 14734786].
Found in complexes with one another: FZD1, KITLG [PMID 14734786].
Found in complexes with one another: FZD1, KNG1 [PMID 14734786].
Found in complexes with one another: FZD1, LEP [PMID 14734786].
Found in complexes with one another: FZD1, LHB [PMID 14734786].
Found in complexes with one another: FZD1, LIF [PMID 14734786].
Found in complexes with one another: FZD1, LTA [PMID 14734786].
Found in complexes with one another: FZD1, MLN [PMID 14734786].
Found in complexes with one another: FZD1, MSTN [PMID 14734786].
Found in complexes with one another: FZD1, NDP [PMID 14734786].
Found in complexes with one another: FZD1, NGF [PMID 14734786].
Found in complexes with one another: FZD1, NODAL [PMID 14734786].
Found in complexes with one another: FZD1, NPPA [PMID 14734786].
Found in complexes with one another: FZD1, NPY [PMID 14734786].
Found in complexes with one another: FZD1, NRG1 [PMID 14734786].
Found in complexes with one another: FZD1, NRG2 [PMID 14734786].
Found in complexes with one another: FZD1, NRG3 [PMID 14734786].
Found in complexes with one another: FZD1, NRG4 [PMID 14734786].
Found in complexes with one another: FZD1, NTF3 [PMID 14734786].
Found in complexes with one another: FZD1, NTF4 [PMID 14734786].
Found in complexes with one another: FZD1, OXT [PMID 14734786].
Found in complexes with one another: FZD1, PDGFA [PMID 14734786].
Found in complexes with one another: FZD1, PDGFB [PMID 14734786].
Found in complexes with one another: FZD1, POMC [PMID 14734786].
Found in complexes with one another: FZD1, PPY [PMID 14734786].
Found in complexes with one another: FZD1, PRL [PMID 14734786].
Found in complexes with one another: FZD1, PRLH [PMID 14734786].
Found in complexes with one another: FZD1, PYY [PMID 14734786].
Found in complexes with one another: FZD1, SCT [PMID 14734786].
Found in complexes with one another: FZD1, SHH [PMID 14734786].
Found in complexes with one another: FZD1, SST [PMID 14734786].
Found in complexes with one another: FZD1, TAC1 [PMID 14734786].
Found in complexes with one another: FZD1, TAC3 [PMID 14734786].
Found in complexes with one another: FZD1, TGFA [PMID 14734786].
Found in complexes with one another: FZD1, TGFB1 [PMID 14734786].
Found in complexes with one another: FZD1, TGFB2 [PMID 14734786].
Found in complexes with one another: FZD1, TGFB3 [PMID 14734786].
Found in complexes with one another: FZD1, THPO [PMID 14734786].
Found in complexes with one another: FZD1, TNF [PMID 14734786].
Found in complexes with one another: FZD1, TNFSF10 [PMID 14734786].
Found in complexes with one another: FZD1, TRH [PMID 14734786].
Found in complexes with one another: FZD1, TSHB [PMID 14734786].
Found in complexes with one another: FZD1, TXLNA [PMID 14734786].
Found in complexes with one another: FZD1, VEGFA [PMID 14734786].
Found in complexes with one another: FZD1, VEGFB [PMID 14734786].
Found in complexes with one another: FZD1, VEGFC [PMID 14734786].
Found in complexes with one another: FZD1, VEGFD [PMID 14734786].
Found in complexes with one another: FZD1, VIP [PMID 14734786].
Found in complexes with one another: FZD1, WNT1 [PMID 14734786].
Found in complexes with one another: FZD1, WNT10A [PMID 14734786].
Found in complexes with one another: FZD1, WNT10B [PMID 14734786].
Found in complexes with one another: FZD1, WNT11 [PMID 14734786].
Found in complexes with one another: FZD1, WNT16 [PMID 14734786].
Found in complexes with one another: FZD1, WNT2 [PMID 14734786].
Found in complexes with one another: FZD1, WNT2B [PMID 14734786].
Found in complexes with one another: FZD1, WNT3 [PMID 14734786].
Found in complexes with one another: FZD1, WNT3A [PMID 14734786].
Found in complexes with one another: FZD1, WNT4 [PMID 14734786].
Found in complexes with one another: FZD1, WNT5A [PMID 14734786].
Found in complexes with one another: FZD1, WNT5B [PMID 14734786].
Found in complexes with one another: FZD1, WNT6 [PMID 14734786].
Found in complexes with one another: FZD1, WNT7A [PMID 14734786].
Found in complexes with one another: FZD1, WNT7B [PMID 14734786].
Found in complexes with one another: FZD1, WNT8A [PMID 14734786].
Found in complexes with one another: FZD1, WNT8B [PMID 14734786].
Found in complexes with one another: FZD1, WNT9A [PMID 14734786].
Found in complexes with one another: FZD1, WNT9B [PMID 14734786].
Found in complexes with one another: FZD10, GNAI1, GNB3, GNGT2 [PMID 14734786].
Found in complexes with one another: FZD10, GNAI2, GNB5 [PMID 14734786].
Found in complexes with one another: AGT, FZD10 [PMID 14734786].
Found in complexes with one another: AREG, FZD10 [PMID 14734786].
Found in complexes with one another: AVP, FZD10 [PMID 14734786].
Found in complexes with one another: BDNF, FZD10 [PMID 14734786].
Found in complexes with one another: BMP10, FZD10 [PMID 14734786].
Found in complexes with one another: BMP15, FZD10 [PMID 14734786].
Found in complexes with one another: BMP2, FZD10 [PMID 14734786].
Found in complexes with one another: BMP3, FZD10 [PMID 14734786].
Found in complexes with one another: BMP4, FZD10 [PMID 14734786].
Found in complexes with one another: BMP5, FZD10 [PMID 14734786].
Found in complexes with one another: BMP6, FZD10 [PMID 14734786].
Found in complexes with one another: BMP7, FZD10 [PMID 14734786].
Found in complexes with one another: BMP8B, FZD10 [PMID 14734786].
Found in complexes with one another: BTC, FZD10 [PMID 14734786].
Found in complexes with one another: CALCA, FZD10 [PMID 14734786].
Found in complexes with one another: CALCB, FZD10 [PMID 14734786].
Found in complexes with one another: CCK, FZD10 [PMID 14734786].
Found in complexes with one another: CD40LG, FZD10 [PMID 14734786].
Found in complexes with one another: CD80, FZD10 [PMID 14734786].
Found in complexes with one another: CD86, FZD10 [PMID 14734786].
Found in complexes with one another: CGA, FZD10 [PMID 14734786].
Found in complexes with one another: CRH, FZD10 [PMID 14734786].
Found in complexes with one another: CSF2, FZD10 [PMID 14734786].
Found in complexes with one another: CSF3, FZD10 [PMID 14734786].
Found in complexes with one another: CXCL8, FZD10 [PMID 14734786].
Found in complexes with one another: DBI, FZD10 [PMID 14734786].
Found in complexes with one another: DHH, FZD10 [PMID 14734786].
Found in complexes with one another: DLL1, FZD10 [PMID 14734786].
Found in complexes with one another: DLL3, FZD10 [PMID 14734786].
Found in complexes with one another: DLL4, FZD10 [PMID 14734786].
Found in complexes with one another: EDN1, FZD10 [PMID 14734786].
Found in complexes with one another: EDN2, FZD10 [PMID 14734786].
Found in complexes with one another: EDN3, FZD10 [PMID 14734786].
Found in complexes with one another: EGF, FZD10 [PMID 14734786].
Found in complexes with one another: EPO, FZD10 [PMID 14734786].
Found in complexes with one another: EREG, FZD10 [PMID 14734786].
Found in complexes with one another: FASLG, FZD10 [PMID 14734786].
Found in complexes with one another: FGF1, FZD10 [PMID 14734786].
Found in complexes with one another: FGF10, FZD10 [PMID 14734786].
Found in complexes with one another: FGF11, FZD10 [PMID 14734786].
Found in complexes with one another: FGF13, FZD10 [PMID 14734786].
Found in complexes with one another: FGF14, FZD10 [PMID 14734786].
Found in complexes with one another: FGF16, FZD10 [PMID 14734786].
Found in complexes with one another: FGF17, FZD10 [PMID 14734786].
Found in complexes with one another: FGF18, FZD10 [PMID 14734786].
Found in complexes with one another: FGF19, FZD10 [PMID 14734786].
Found in complexes with one another: FGF2, FZD10 [PMID 14734786].
Found in complexes with one another: FGF20, FZD10 [PMID 14734786].
Found in complexes with one another: FGF21, FZD10 [PMID 14734786].
Found in complexes with one another: FGF22, FZD10 [PMID 14734786].
Found in complexes with one another: FGF23, FZD10 [PMID 14734786].
Found in complexes with one another: FGF3, FZD10 [PMID 14734786].
Found in complexes with one another: FGF4, FZD10 [PMID 14734786].
Found in complexes with one another: FGF5, FZD10 [PMID 14734786].
Found in complexes with one another: FGF6, FZD10 [PMID 14734786].
Found in complexes with one another: FGF7, FZD10 [PMID 14734786].
Found in complexes with one another: FGF8, FZD10 [PMID 14734786].
Found in complexes with one another: FGF9, FZD10 [PMID 14734786].
Found in complexes with one another: FSHB, FZD10 [PMID 14734786].
Found in complexes with one another: FZD10, GAL [PMID 14734786].
Found in complexes with one another: FZD10, GAST [PMID 14734786].
Found in complexes with one another: FZD10, GCG [PMID 14734786].
Found in complexes with one another: FZD10, GDF10 [PMID 14734786].
Found in complexes with one another: FZD10, GDF11 [PMID 14734786].
Found in complexes with one another: FZD10, GDF2 [PMID 14734786].
Found in complexes with one another: FZD10, GDF3 [PMID 14734786].
Found in complexes with one another: FZD10, GDF5 [PMID 14734786].
Found in complexes with one another: FZD10, GDF6 [PMID 14734786].
Found in complexes with one another: FZD10, GDF7 [PMID 14734786].
Found in complexes with one another: FZD10, GDF9 [PMID 14734786].
Found in complexes with one another: FZD10, GDNF [PMID 14734786].
Found in complexes with one another: FZD10, GH1 [PMID 14734786].
Found in complexes with one another: FZD10, GHRH [PMID 14734786].
Found in complexes with one another: FZD10, GIP [PMID 14734786].
Found in complexes with one another: FZD10, GNRH1 [PMID 14734786].
Found in complexes with one another: FZD10, GRP [PMID 14734786].
Found in complexes with one another: FZD10, HBEGF [PMID 14734786].
Found in complexes with one another: FZD10, HGF [PMID 14734786].
Found in complexes with one another: FZD10, IFNA1 [PMID 14734786].
Found in complexes with one another: FZD10, IFNA10 [PMID 14734786].
Found in complexes with one another: FZD10, IFNA13 [PMID 14734786].
Found in complexes with one another: FZD10, IFNA14 [PMID 14734786].
Found in complexes with one another: FZD10, IFNA16 [PMID 14734786].
Found in complexes with one another: FZD10, IFNA17 [PMID 14734786].
Found in complexes with one another: FZD10, IFNA2 [PMID 14734786].
Found in complexes with one another: FZD10, IFNA21 [PMID 14734786].
Found in complexes with one another: FZD10, IFNA4 [PMID 14734786].
Found in complexes with one another: FZD10, IFNA5 [PMID 14734786].
Found in complexes with one another: FZD10, IFNA6 [PMID 14734786].
Found in complexes with one another: FZD10, IFNA7 [PMID 14734786].
Found in complexes with one another: FZD10, IFNA8 [PMID 14734786].
Found in complexes with one another: FZD10, IFNB1 [PMID 14734786].
Found in complexes with one another: FZD10, IFNG [PMID 14734786].
Found in complexes with one another: FZD10, IFNW1 [PMID 14734786].
Found in complexes with one another: FZD10, IGF1 [PMID 14734786].
Found in complexes with one another: FZD10, IGF2 [PMID 14734786].
Found in complexes with one another: FZD10, IHH [PMID 14734786].
Found in complexes with one another: FZD10, IL10 [PMID 14734786].
Found in complexes with one another: FZD10, IL11 [PMID 14734786].
Found in complexes with one another: FZD10, IL12A [PMID 14734786].
Found in complexes with one another: FZD10, IL12B [PMID 14734786].
Found in complexes with one another: FZD10, IL13 [PMID 14734786].
Found in complexes with one another: FZD10, IL15 [PMID 14734786].
Found in complexes with one another: FZD10, IL16 [PMID 14734786].
Found in complexes with one another: FZD10, IL17A [PMID 14734786].
Found in complexes with one another: FZD10, IL18 [PMID 14734786].
Found in complexes with one another: FZD10, IL1A [PMID 14734786].
Found in complexes with one another: FZD10, IL1B [PMID 14734786].
Found in complexes with one another: FZD10, IL3 [PMID 14734786].
Found in complexes with one another: FZD10, IL4 [PMID 14734786].
Found in complexes with one another: FZD10, IL5 [PMID 14734786].
Found in complexes with one another: FZD10, IL6 [PMID 14734786].
Found in complexes with one another: FZD10, IL7 [PMID 14734786].
Found in complexes with one another: FZD10, IL9 [PMID 14734786].
Found in complexes with one another: FZD10, INHA [PMID 14734786].
Found in complexes with one another: FZD10, INHBA [PMID 14734786].
Found in complexes with one another: FZD10, INHBB [PMID 14734786].
Found in complexes with one another: FZD10, INHBC [PMID 14734786].
Found in complexes with one another: FZD10, INHBE [PMID 14734786].
Found in complexes with one another: FZD10, INS [PMID 14734786].
Found in complexes with one another: FZD10, JAG1 [PMID 14734786].
Found in complexes with one another: FZD10, JAG2 [PMID 14734786].
Found in complexes with one another: FZD10, KITLG [PMID 14734786].
Found in complexes with one another: FZD10, KNG1 [PMID 14734786].
Found in complexes with one another: FZD10, LEP [PMID 14734786].
Found in complexes with one another: FZD10, LHB [PMID 14734786].
Found in complexes with one another: FZD10, LIF [PMID 14734786].
Found in complexes with one another: FZD10, LTA [PMID 14734786].
Found in complexes with one another: FZD10, MLN [PMID 14734786].
Found in complexes with one another: FZD10, MSTN [PMID 14734786].
Found in complexes with one another: FZD10, NDP [PMID 14734786].
Found in complexes with one another: FZD10, NGF [PMID 14734786].
Found in complexes with one another: FZD10, NODAL [PMID 14734786].
Found in complexes with one another: FZD10, NPPA [PMID 14734786].
Found in complexes with one another: FZD10, NPY [PMID 14734786].
Found in complexes with one another: FZD10, NRG1 [PMID 14734786].
Found in complexes with one another: FZD10, NRG2 [PMID 14734786].
Found in complexes with one another: FZD10, NRG3 [PMID 14734786].
Found in complexes with one another: FZD10, NRG4 [PMID 14734786].
Found in complexes with one another: FZD10, NTF3 [PMID 14734786].
Found in complexes with one another: FZD10, NTF4 [PMID 14734786].
Found in complexes with one another: FZD10, OXT [PMID 14734786].
Found in complexes with one another: FZD10, PDGFA [PMID 14734786].
Found in complexes with one another: FZD10, PDGFB [PMID 14734786].
Found in complexes with one another: FZD10, POMC [PMID 14734786].
Found in complexes with one another: FZD10, PPY [PMID 14734786].
Found in complexes with one another: FZD10, PRL [PMID 14734786].
Found in complexes with one another: FZD10, PRLH [PMID 14734786].
Found in complexes with one another: FZD10, PYY [PMID 14734786].
Found in complexes with one another: FZD10, SCT [PMID 14734786].
Found in complexes with one another: FZD10, SHH [PMID 14734786].
Found in complexes with one another: FZD10, SST [PMID 14734786].
Found in complexes with one another: FZD10, TAC1 [PMID 14734786].
Found in complexes with one another: FZD10, TAC3 [PMID 14734786].
Found in complexes with one another: FZD10, TGFA [PMID 14734786].
Found in complexes with one another: FZD10, TGFB1 [PMID 14734786].
Found in complexes with one another: FZD10, TGFB2 [PMID 14734786].
Found in complexes with one another: FZD10, TGFB3 [PMID 14734786].
Found in complexes with one another: FZD10, THPO [PMID 14734786].
Found in complexes with one another: FZD10, TNF [PMID 14734786].
Found in complexes with one another: FZD10, TNFSF10 [PMID 14734786].
Found in complexes with one another: FZD10, TRH [PMID 14734786].
Found in complexes with one another: FZD10, TSHB [PMID 14734786].
Found in complexes with one another: FZD10, TXLNA [PMID 14734786].
Found in complexes with one another: FZD10, VEGFA [PMID 14734786].
Found in complexes with one another: FZD10, VEGFB [PMID 14734786].
Found in complexes with one another: FZD10, VEGFC [PMID 14734786].
Found in complexes with one another: FZD10, VEGFD [PMID 14734786].
Found in complexes with one another: FZD10, VIP [PMID 14734786].
Found in complexes with one another: FZD10, WNT1 [PMID 14734786].
Found in complexes with one another: FZD10, WNT10A [PMID 14734786].
Found in complexes with one another: FZD10, WNT10B [PMID 14734786].
Found in complexes with one another: FZD10, WNT11 [PMID 14734786].
Found in complexes with one another: FZD10, WNT16 [PMID 14734786].
Found in complexes with one another: FZD10, WNT2 [PMID 14734786].
Found in complexes with one another: FZD10, WNT2B [PMID 14734786].
Found in complexes with one another: FZD10, WNT3 [PMID 14734786].
Found in complexes with one another: FZD10, WNT3A [PMID 14734786].
Found in complexes with one another: FZD10, WNT4 [PMID 14734786].
Found in complexes with one another: FZD10, WNT5A [PMID 14734786].
Found in complexes with one another: FZD10, WNT5B [PMID 14734786].
Found in complexes with one another: FZD10, WNT6 [PMID 14734786].
Found in complexes with one another: FZD10, WNT7A [PMID 14734786].
Found in complexes with one another: FZD10, WNT7B [PMID 14734786].
Found in complexes with one another: FZD10, WNT8A [PMID 14734786].
Found in complexes with one another: FZD10, WNT8B [PMID 14734786].
Found in complexes with one another: FZD10, WNT9A [PMID 14734786].
Found in complexes with one another: FZD10, WNT9B [PMID 14734786].
Found in complexes with one another: FZD2, GNAI1, GNB3, GNGT2 [PMID 14734786].
Found in complexes with one another: FZD2, GNAI2, GNB5 [PMID 14734786].
Found in complexes with one another: AGT, FZD2 [PMID 14734786].
Found in complexes with one another: AREG, FZD2 [PMID 14734786].
Found in complexes with one another: AVP, FZD2 [PMID 14734786].
Found in complexes with one another: BDNF, FZD2 [PMID 14734786].
Found in complexes with one another: BMP10, FZD2 [PMID 14734786].
Found in complexes with one another: BMP15, FZD2 [PMID 14734786].
Found in complexes with one another: BMP2, FZD2 [PMID 14734786].
Found in complexes with one another: BMP3, FZD2 [PMID 14734786].
Found in complexes with one another: BMP4, FZD2 [PMID 14734786].
Found in complexes with one another: BMP5, FZD2 [PMID 14734786].
Found in complexes with one another: BMP6, FZD2 [PMID 14734786].
Found in complexes with one another: BMP7, FZD2 [PMID 14734786].
Found in complexes with one another: BMP8B, FZD2 [PMID 14734786].
Found in complexes with one another: BTC, FZD2 [PMID 14734786].
Found in complexes with one another: CALCA, FZD2 [PMID 14734786].
Found in complexes with one another: CALCB, FZD2 [PMID 14734786].
Found in complexes with one another: CCK, FZD2 [PMID 14734786].
Found in complexes with one another: CD40LG, FZD2 [PMID 14734786].
Found in complexes with one another: CD80, FZD2 [PMID 14734786].
Found in complexes with one another: CD86, FZD2 [PMID 14734786].
Found in complexes with one another: CGA, FZD2 [PMID 14734786].
Found in complexes with one another: CRH, FZD2 [PMID 14734786].
Found in complexes with one another: CSF2, FZD2 [PMID 14734786].
Found in complexes with one another: CSF3, FZD2 [PMID 14734786].
Found in complexes with one another: CXCL8, FZD2 [PMID 14734786].
Found in complexes with one another: DBI, FZD2 [PMID 14734786].
Found in complexes with one another: DHH, FZD2 [PMID 14734786].
Found in complexes with one another: DLL1, FZD2 [PMID 14734786].
Found in complexes with one another: DLL3, FZD2 [PMID 14734786].
Found in complexes with one another: DLL4, FZD2 [PMID 14734786].
Found in complexes with one another: EDN1, FZD2 [PMID 14734786].